A biochemical reaction

Equation
3-Hydroxy-2-methylpropanoyl-CoA + H2O <=> 3-Hydroxy-2-methylpropanoate + CoA

Compounds
  H2O (C00001, H2O)
  CoA (C00010, C21H36N7O16P3S)
  3-Hydroxy-2-methylpropanoate (C01188, C4H8O3)
  3-Hydroxy-2-methylpropanoyl-CoA (C04047, C25H42N7O18P3S)

Substrate-product pairs
  CoA / 3-Hydroxy-2-methylpropanoyl-CoA (RC00004)
  3-Hydroxy-2-methylpropanoate / 3-Hydroxy-2-methylpropanoyl-CoA (RC00137)

The reaction described above: 3-hydroxy-2-methylpropanoyl-CoA hydrolase
KEGG reaction R03352

Enzymes
  3-hydroxyisobutyryl-CoA hydrolase (EC 3.1.2.4)

Cross-references
  RHEA: 20891
